Text mining of the figure suggests these Homo sapiens genes: RAC1, FZD7, RHOA

Caption: A schematic illustration of thermal stress regulation of satellite cell function and fate through Wnt planar cell polarity pathway. Heat stress stimulates the expression of wingless-type mouse mammary tumor virus integration site family (Wnt) protein ligands. Interaction between Wnt ligand and cell surface receptor Frizzled-7 (Fzd7) stimulates the activation of ras homolog gene family member A (RhoA) and ras-related C3 botulinum toxin substrate 1 (Rac1) by binding guanosine-5′-triphosphate (GTP) to RhoA and Rac1. Activated RhoA and Rac1 will activate its downstream effector rho-associated protein kinase (ROCK) and c-Jun, respectively, by phosphorylation (P). Activated ROCK not only organizes cytoskeleton protein for cell migration but also regulates the expression of specific genes that are associated with satellite cell proliferation, myogenesis, and adipogenesis. Activated c-Jun regulates satellite cell proliferation by stimulating the expression of genes promoting cell cycle progression through the G1 phase.
Paper: Temperature and Growth Selection Effects on Proliferation, Differentiation, and Adipogenic Potential of Turkey Myogenic Satellite Cells Through Frizzled-7-Mediated Wnt Planar Cell Polarity Pathway. Jiahui Xu, et al. Front Physiol. 2022;13:892887. PMC9167958, F7
Pathway figure: Temperature and Growth Selection Effects on Proliferation, Differentiation, and Adipogenic Potential of Turkey Myogenic Satellite Cells Through Frizzled-7-Mediated Wnt Planar Cell Polarity Pathway
